Pathway: hydrogen sulfide biosynthesis
Organism: Xanthomonas oryzae pv. oryzae (strain KACC10331 / KXO85)

Class: Sulfur metabolism

Sub-pathway: hydrogen sulfide from sulfite (NADPH route)
Step 1 of 1: Sulfite reductase [NADPH] hemoprotein beta-component, gene cysI (XOO3400), UniProt Q8KQT8, EC 1.8.1.2
  hydrogen sulfide + 3 NADP(+) + 3 H2O = sulfite + 3 NADPH + 4 H(+) [RHEA:13801]
  Cofactors: siroheme, [4Fe-4S] cluster
  Function: Component of the sulfite reductase complex that catalyzes the 6-electron reduction of sulfite to sulfide. This is one of several activities required for the biosynthesis of L-cysteine from sulfate (Probable).
